FOXA2: pathway-derived functional interactions
Reactome functional interaction network. Organism: Homo sapiens.

- FOXA2 acts on [expression control, same reaction] HNF1A, HNF4A.
- FOXA2 acts on [expression control] AJUBA, ANG, APOH, ARHGEF28, ASH2L, ATAD2, ATF6, BCL6, BRCA1, CBFA2T2, CDK12, CIAO1, CITED2, CNOT1, DEAF1, DLK1, DUSP6, EFNA1, EGLN1, ETV4, EYA2, EZH2, F2, FAM50B, FGFR2, FST, FZD2, GATA1, GRHL3, GTF2H2, GTSF1, H1-3, H1-4, H1-6, H2AC1, H2AC4, H3C1, H4C1, HBZ, HCFC1, HDAC1, HEMGN, HMGN4, HOXB9, ID1, INHA, IRF2BP2, IRF2BPL, ITGB1BP1, KCNH2, KDM5B, KRT6A, LRIF1, LRMDA, MAD2L2, MAGEA12, MAGEA2, MAGEA3, MAGEA6, MAGEA9, MAGEB1, MAGEB2, MDM2, MORN2, MTERF4, MTF2, MYB, NCOA4, NFE2, NFE2L2, NGEF, NOP53, NOTCH3, NR0B2, NR1D1, PBX1, PCBP1, PCK1, PICALM, PIM1, PRAME, PRKCB, PRM1, PRM2, PRM3, PTP4A3, RECQL5, RHOH, RHOXF2, RHOXF2B, SAP130, SARM1, SEBOX, SEMA4G, SERPINF2, SLC40A1, SMARCA1, SMYD3, SORBS3, SOX15, SP5, SPRED2, SRPK2, STAT5A, STAT5B, STRN3, SUDS3, SUN5, TBX4, TEX15, TGFBR2, TGIF1, TLE1, TP53INP2, TRIB1, TRIM44, UNC13A, UTP14C, VAMP5, VCX, VPS13A, YES1, ZMYND8, ZNF131, ZNF175, ZNF217, ZNF460, ZNF587, ZNF805, ZNF808.
- FOXA2 acts on and is inhibited (-) by [activation, inhibition] FOXF1, FOXO1, INS.
- FOXA2 is acted on by [activation] AKT1.
- FOXA2 is acted on by [expression control] CCNT2, CEBPA, CEBPB, CTBP2, EP300, FOS, GLI1, GLI2, GLI3, JUN, JUNB, JUND, MAFK, MAX, RAD21, SUZ12.
- FOXA2 is functionally linked, without direction, to [activation, expression control, inhibition, same reaction] FOXA1.
- FOXA2 is functionally linked, without direction, to [same complex, same reaction, shared input] CTNNB1, MIXL1, TBXT.
- FOXA2 is functionally linked, without direction, to [same complex, shared input] EOMES, GATA4, GATA6, SMAD2, SMAD3, SMAD4, TCF7L2.
- FOXA2 is functionally linked, without direction, to [same reaction] CREB1, LEF1, MAFA, NF1, NFIA, NFIB, NFIC, NR3C1, PAX6, SP1, TCF7, TEAD2, YAP1.